MNXR120884: reaction in the MetaNetX namespace

Reaction: a mature peptidoglycan (with L-alanyl-gamma-D-glutamyl-meso-2,6-diaminopimeloyl-D-alanine tetrapeptide) (MNXM148802) + an N-acetyl-beta-D-glucosaminyl derivative (MNXM731263) = a peptidoglycan internal segment (with L-alanyl-gamma-D-glutamyl-meso-2,6-diaminopimeloyl-D-alanine tetrapeptide) (MNXM166793)
Not balanced or not checked.
Compounds:
- a mature peptidoglycan (with L-alanyl-gamma-D-glutamyl-meso-2,6-diaminopimeloyl-D-alanine tetrapeptide) (MNXM148802; metacycM:CPD-17986), C37H56N7O20*, charge -2, SMILES [*]O[C@H]1[C@H](O)[C@@H](NC(C)=O)[C@H](O[C@@H]2C3COC(O3)[C@H](NC(C)=O)[C@H]2O[C@H](C)C(=O)N[C@@H](C)C(=O)N[C@H](CCC(=O)N[C@@H](CCC[C@@H]([NH3+])C(=O)[O-])C(=O)N[C@H](C)C(=O)[O-])C(=O)[O-])O[C@@H]1CO
- an N-acetyl-beta-D-glucosaminyl derivative (MNXM731263; chebi:61631), C8H14NO6*, charge 0, SMILES [*]O[C@@H]1O[C@H](CO)[C@@H](O)[C@H](O)[C@H]1NC(C)=O
- a peptidoglycan internal segment (with L-alanyl-gamma-D-glutamyl-meso-2,6-diaminopimeloyl-D-alanine tetrapeptide) (MNXM166793; metacycM:CPD-18804), C74H114N14O41*2, charge -4, SMILES [*]O[C@@H]1O[C@H](CO)[C@@H](O[C@@H]2O[C@H](CO)[C@@H](O[C@@H]3O[C@H](CO)[C@@H](O[C@@H]4O[C@H](CO)[C@@H](O[*])[C@H](O)[C@H]4NC(C)=O)[C@H](O[C@H](C)C(=O)N[C@@H](C)C(=O)N[C@H](CCC(=O)N[C@@H](CCC[C@@H]([NH3+])C(=O)[O-])C(=O)N[C@H](C)C(=O)[O-])C(=O)[O-])[C@H]3NC(C)=O)[C@H](O)[C@H]2NC(C)=O)[C@H](O[C@H](C)C(=O)N[C@@H](C)C(=O)N[C@H](CCC(=O)N[C@@H](CCC[C@@H]([NH3+])C(=O)[O-])C(=O)N[C@H](C)C(=O)[O-])C(=O)[O-])[C@H]1NC(C)=O
EC numbers: 4.2.2.f

The same reaction in each source database:
- MetaCyc RXN-17392: a peptidoglycan internal segment (with L-alanyl-gamma-D-glutamyl-meso-2,6-diaminopimeloyl-D-alanine tetrapeptide) => a mature peptidoglycan (with L-alanyl-gamma-D-glutamyl-meso-2,6-diaminopimeloyl-D-alanine tetrapeptide) + a mature peptidoglycan (with L-alanyl-gamma-D-glutamyl-meso-2,6-diaminopimeloyl-D-alanine tetrapeptide) (non-reducing terminus)
